Caption: A consensus biochemical pathway for DHN melanin synthesis based on what is known from other fungal systems is shown [, , ]. Processing steps of the well-known DHN pathway are presented with dark arrows. PKS, polyketide synthase; 4HNR, tetrahydroxynaphthalene reductase; SD, scytalone dehydratase; 3HNR, trihydroxynaphthalene reductase; VD, vermelone dehydratase; 1,3,6,8-THN, tetrahydroxynaphthalene; 1,3,8-THN, trihydroxynapthalene; 1,8-DHN, dihydroxynaphthalene. Tc, tricyclazole, can inhibit both reductases (4HNR and 3HNR) presented in a model pathway. Distinctive steps described in A. nidulans (An), A. fumigatus (Af), T. marneffei (Tm) are shown with dashed arrows. Asterisks, * and **, refer to data from previous study [] and this study, respectively.
Paper: The pbrB Gene Encodes a Laccase Required for DHN-Melanin Synthesis in Conidia of Talaromyces (Penicillium) marneffei . Ariya Sapmak, et al. PLoS One. 2015;10(4):e0122728. PMC4395095, F8
Pathway figure: The pbrB Gene Encodes a Laccase Required for DHN-Melanin Synthesis in Conidia of Talaromyces (Penicillium) marneffei
